AMP biosynthesis via salvage pathway in Buchnera aphidicola subsp. Acyrthosiphon pisum (strain 5A)

Class: Purine metabolism

Sub-pathway: AMP from ADP
Step 1 of 1: Adenylate kinase, gene adk (BUAP5A_477), UniProt B8D9R1, EC 2.7.4.3
  AMP + ATP = 2 ADP [RHEA:12973]
  Location: Cytoplasm
  Evidence for the pathway: by sequence model
